# PLD2
Organism: Homo sapiens
Identifier: O14939
Protein name: Phospholipase D2

Regulation collected from pathway and interaction resources:
1. ARF1 (ADP-ribosylation factor 1) activates PLD2 [BioGRID, CellTalkDB, Fantom5, Guide2Pharma, HINT, HPRD, Ramilowski2015, STRING, Wang, connectomeDB2020, iTALK, scConnect; PMID 10801846, 11373276, 12519790, 11]
2. FYN (Tyrosine-protein kinase Fyn) activates PLD2 [HPRD, PhosphoPoint, SPIKE, Wang, phosphoELM; PMID 12697812, 15282299, 9837959, 16713569]
3. JAK3 (Tyrosine-protein kinase JAK3) activates PLD2 [PhosphoSite, REACH, RLIMS-P, SIGNOR, Sparser, iPTMnet; PMID 21414324, 23378025, 20176813, 33368247]
4. PRKCA (Protein kinase C alpha type) activates PLD2 [CancerCellMap, HPRD, NetPath, PhosphoNetworks, PhosphoPoint, PhosphoSite, SIGNOR, Wang, iPTMnet, phosphoELM; PMID 11459228, 11042115, 15979581]
5. SRC (Proto-oncogene tyrosine-protein kinase Src) acts on PLD2 [PhosphoSite, REACH, iPTMnet; PMID 19715678, 20176813, 21936578]
6. EGFR (Epidermal growth factor receptor) activates PLD2 [HPRD, HPRD-phos, NetPath, PhosphoPoint, PhosphoSite, SIGNOR, SPIKE, Wang, iPTMnet; PMID 9837959, 20647543]
7. FGR (Tyrosine-protein kinase Fgr) acts on PLD2 [phosphoELM; PMID 15282299, 9837959]
8. PRKCD (Protein kinase C delta type) activates PLD2 [HPRD, PhosphoPoint, PhosphoSite, REACH, SIGNOR, Sparser, iPTMnet; PMID 11744693, 20733000]
9. ACTN1 (Alpha-actinin-1) inhibits PLD2 [HPRD, Wang; PMID 10801846]
10. CDK5 (Cyclin-dependent kinase 5) activates (majority of sources) or inhibits PLD2 [NetPath, PhosphoSite, REACH, SIGNOR, SPIKE, Sparser, iPTMnet, phosphoELM; PMID 18625302]
11. CSK (Tyrosine-protein kinase CSK) acts on PLD2 [HPRD, PhosphoPoint; PMID 12697812]
12. EGF (Pro-epidermal growth factor) acts on PLD2 [CellTalkDB; PMID 9837959]
13. GNAI1 (Guanine nucleotide-binding protein G(i) subunit alpha-1) inhibits PLD2 [SIGNOR; PMID 9148895]
14. LCK (Tyrosine-protein kinase Lck) acts on PLD2 [HPRD, PhosphoPoint; PMID 12697812]
15. PI3 (Elafin) acts on PLD2 [CellTalkDB, Fantom5, STRING, iTALK; PMID 32196115]
16. PTK2 (Focal adhesion kinase 1) activates PLD2 [SIGNOR; PMID 32843133]
17. RALA (Ras-related protein Ral-A) activates PLD2 [NetPath, Wang; PMID 10611224]
18. Signalling regulators without a cited paper, each acts on PLD2: AKT1 [PhosphoSite]
19. Signalling regulators without a cited paper, each activates PLD2: ANGPT1, ARF4, ARF6, LPAR1, LPAR2, LPAR3, PRKCB, PRKCG, RHOA, SCAMP2, TEK [Wang]; GAB2 [Cui2007, Wang]
20. Signalling regulators without a cited paper, each inhibits PLD2: ARFIP2, SNCA [Wang]
21. EWSR1 (RNA-binding protein EWS) induces transcription of PLD2 [ExTRI, NTNU.Curated; PMID 16964281]
22. FLI1 (Friend leukemia integration 1 transcription factor) induces transcription of PLD2 [ExTRI, NTNU.Curated; PMID 16964281]
23. FOXP3 (Forkhead box protein P3) regulates transcription of PLD2 [HTRIdb; PMID 20554955]
24. STAT6 (Signal transducer and activator of transcription 6) regulates transcription of PLD2 [PAZAR; PMID 21828071]
25. hsa-miR-203a-3p targets the mRNA of PLD2 [miRTarBase; PMID 26787840]
26. 445639 acts on PLD2 [Guide2Pharma; PMID 12374567]
27. 5311358 acts on PLD2 [Guide2Pharma; PMID 9582313]
28. Small molecules without a cited paper, each acts on PLD2: 2733526 [CancerDrugsDB]
29. Phosphorylation at Ser134 by CDK5 [PhosphoSite, REACH, SIGNOR, Sparser, phosphoELM; PMID 18625302]
30. Phosphorylation at Tyr165 by FGR [KEA; PMID 15282299]; FYN [KEA; PMID 15282299]
31. Phosphorylation at Thr175 by AKT1 [PhosphoSite]
32. Phosphorylation at Tyr179 by EGFR [HPRD, KEA, PhosphoSite, SIGNOR; PMID 9837959]
33. Phosphorylation at Ser243 by PRKCA [KEA, PhosphoSite, SIGNOR, phosphoELM; PMID 15979581]
34. Phosphorylation at Thr252 by PRKCA [KEA, PhosphoSite, SIGNOR, phosphoELM; PMID 15979581]
35. Phosphorylation at Tyr296 by EGFR [PhosphoSite]
36. Phosphorylation at Tyr415 by JAK3 [PhosphoSite, REACH, RLIMS-P, SIGNOR, Sparser; PMID 20176813, 21414324, 33368247]
37. Phosphorylation at Tyr470 by FGR [KEA; PMID 15282299]; FYN [KEA; PMID 15282299]
38. Phosphorylation at Tyr511 by SRC [PhosphoSite, REACH; PMID 21936578]
39. Phosphorylation at Thr566 by PRKCD [PhosphoSite, REACH, SIGNOR, Sparser; PMID 20733000]
40. Binding partners, no direction known: ACTN3 [CA1, Cui2007, Wang; PMID 10801846]; CAV1 [BioGRID, HPRD; PMID 10675563]; GAPDH [HPRD, SPIKE; PMID 12753082, 16713569]; GRB2 [HINT, IntAct; PMID 16407827, 17276458]; PLCG1 [HPRD, NetPath, SPIKE, Wang; PMID 12646582]; PLD2 [HINT, NetPath; PMID 32042197, 35450377, 10611224, 11459228, 12646582, 14744865]; RAC2 [DIP, IntAct; PMID 22106281]; RPTOR [HPRD, InnateDB; PMID 16837165]; STXBP1 [Cui2007, HPRD, NetPath, SPIKE, Wang; PMID 14744865]; SUFU [Cui2007, Wang]; TCF7L2 [Cui2007, Wang]

Intercellular roles and location: cell surface, extracellular, intracellular, plasma membrane, receptor
NetPath pathways: Epidermal growth factor receptor (EGFR)